C1b-C2b:*-*:C5a+C8y-C2c+C8y; C5a-C2c:*-*:C1b+C6a+O5a-C2b+C6a+O1a
KEGG reaction class RC00507 (atom-type changes at the reaction centre, the different atoms and the matched atoms)

Substrate-product pairs:
Phenylpyruvate / 2-Hydroxy-3-phenylpropenoate
3-(4-Hydroxyphenyl)pyruvate / 2-Hydroxy-3-(4-hydroxyphenyl)propenoate

Reactions:
Phenylpyruvate <=> 2-Hydroxy-3-phenylpropenoate (R01378)
3-(4-Hydroxyphenyl)pyruvate <=> 2-Hydroxy-3-(4-hydroxyphenyl)propenoate (R03342)

Pathways:
Tyrosine metabolism (rn00350)
Phenylalanine metabolism (rn00360)
Metabolic pathways (rn01100)

Orthologs:
phenylpyruvate tautomerase [EC:5.3.2.1] (K07253)
